Keratan sulfate degradation in Homo sapiens
Subsystem of RECON1, a genome-scale metabolic model of Homo sapiens. It holds 75 reactions and 11 genes.

- H2O + Keratan sulfate I → L-Fucose + Keratan sulfate I, degradation product 1 in the lysosome. Alpha-fucosidase, lysosomal, encoded by FUCA1.
- H2O + Keratan sulfate I, degradation product 1 → Asn X Ser FSLASH Thr l + Keratan sulfate I, degradation product 2 in the lysosome. Glycosylasparaginase, lysosomal, encoded by AGA.
- H2O + Keratan sulfate I, degradation product 2 → N-Acetyl-D-glucosamine + Keratan sulfate I, degradation product 3 in the lysosome. Endo-beta-N-acetylglucosaminidase, lysosomal, no gene assigned.
- H2O + Keratan sulfate I, degradation product 3 → N-Acetylneuraminate + Keratan sulfate I, degradation product 4 in the lysosome. Sialidase, lysosomal, encoded by GLB1 and CTSA and NEU1 and GALNS.
- H2O + Keratan sulfate I, degradation product 4 ⇌ H+ + Keratan sulfate I, degradation product 5 + Sulfate in the lysosome. Galactose-6-sulfate sulfatase, lysosomal, encoded by GALNS and NEU1 and CTSA and GLB1.
- 2 H2O + Keratan sulfate I, degradation product 5 → 2 D-Galactose + Keratan sulfate I, degradation product 6 in the lysosome. Beta-galactosidase, lysosomal, encoded by (CTSA and GLB1 and NEU1 and GALNS) or (CTSA and GLB1).
- 3 H2O + Keratan sulfate I, degradation product 6 → 2 N-Acetyl-D-glucosamine + H+ + Keratan sulfate I, degradation product 8 + Sulfate in the lysosome. Beta-N-acetylhexosaminidase A, lysosomal, encoded by (HEXA and HEXB) or HEXA.
- H2O + Keratan sulfate I, degradation product 8 → D-Galactose + Keratan sulfate I, degradation product 9 in the lysosome. Beta-galactosidase, lysosomal, encoded by (GLB1 and CTSA) or (GALNS and GLB1 and CTSA and NEU1).
- 2 H2O + Keratan sulfate I, degradation product 9 → N-Acetyl-D-glucosamine + H+ + Keratan sulfate I, degradation product 11 + Sulfate in the lysosome. Beta-N-acetylhexosaminidase A, lysosomal, encoded by HEXA or (HEXB and HEXA).
- H2O + Keratan sulfate I, degradation product 11 → D-Galactose + Keratan sulfate I, degradation product 12 in the lysosome. Beta-galactosidase, lysosomal, encoded by (CTSA and GLB1) or (NEU1 and CTSA and GLB1 and GALNS).
- 2 H2O + Keratan sulfate I, degradation product 12 → N-Acetyl-D-glucosamine + H+ + Keratan sulfate I, degradation product 14 + Sulfate in the lysosome. Beta-N-acetylhexosaminidase A, lysosomal, encoded by (HEXB and HEXA) or HEXA.
- H2O + Keratan sulfate I, degradation product 14 → D-Galactose + Keratan sulfate I, degradation product 15 in the lysosome. Beta-galactosidase, lysosomal, encoded by (CTSA and GLB1) or (GLB1 and CTSA and NEU1 and GALNS).
- 2 H2O + Keratan sulfate I, degradation product 15 → N-Acetyl-D-glucosamine + H+ + Keratan sulfate I, degradation product 17 + Sulfate in the lysosome. Beta-N-acetylhexosaminidase A, lysosomal, encoded by HEXA or (HEXA and HEXB).
- H2O + Keratan sulfate I, degradation product 17 → D-Galactose + Keratan sulfate I, degradation product 18 in the lysosome. Beta-galactosidase, lysosomal, encoded by (CTSA and GLB1) or (GALNS and GLB1 and CTSA and NEU1).
- 2 H2O + Keratan sulfate I, degradation product 18 → N-Acetyl-D-glucosamine + H+ + Keratan sulfate I, degradation product 20 + Sulfate in the lysosome. Beta-N-acetylhexosaminidase A, lysosomal, encoded by HEXA or (HEXA and HEXB).
- H2O + Keratan sulfate I, degradation product 20 → D-Galactose + Keratan sulfate I, degradation product 21 in the lysosome. Beta-galactosidase, lysosomal, encoded by (CTSA and GLB1) or (GALNS and NEU1 and CTSA and GLB1).
- 2 H2O + Keratan sulfate I, degradation product 21 → N-Acetyl-D-glucosamine + H+ + Keratan sulfate I, degradation product 23 + Sulfate in the lysosome. Beta-N-acetylhexosaminidase A, lysosomal, encoded by (HEXA and HEXB) or HEXA.
- H2O + Keratan sulfate I, degradation product 23 → D-Galactose + Keratan sulfate I, degradation product 24 in the lysosome. Beta-galactosidase, lysosomal, encoded by (CTSA and GLB1 and NEU1 and GALNS) or (GLB1 and CTSA).
- 2 H2O + Keratan sulfate I, degradation product 24 → N-Acetyl-D-glucosamine + H+ + Keratan sulfate I, degradation product 26 + Sulfate in the lysosome. Beta-N-acetylhexosaminidase A, lysosomal, encoded by HEXA or (HEXB and HEXA).
- H2O + Keratan sulfate I, degradation product 26 → D-Galactose + Keratan sulfate I, degradation product 27 in the lysosome. Beta-galactosidase, lysosomal, encoded by (CTSA and GLB1) or (CTSA and GLB1 and NEU1 and GALNS).
- 2 H2O + Keratan sulfate I, degradation product 27 → N-Acetyl-D-glucosamine + H+ + Keratan sulfate I, degradation product 29 + Sulfate in the lysosome. Beta-N-acetylhexosaminidase A, lysosomal, encoded by (HEXA and HEXB) or HEXA.
- H2O + Keratan sulfate I, degradation product 29 → D-Galactose + Keratan sulfate I, degradation product 30 in the lysosome. Beta-galactosidase, lysosomal, encoded by (CTSA and GLB1 and NEU1 and GALNS) or (CTSA and GLB1).
- 2 H2O + Keratan sulfate I, degradation product 30 → N-Acetyl-D-glucosamine + H+ + Keratan sulfate I, degradation product 32 + Sulfate in the lysosome. Beta-N-acetylhexosaminidase A, lysosomal, encoded by (HEXA and HEXB) or HEXA.
- H2O + Keratan sulfate I, degradation product 32 → D-Galactose + Keratan sulfate I, degradation product 33 in the lysosome. Beta-galactosidase, lysosomal, encoded by (GALNS and GLB1 and CTSA and NEU1) or (CTSA and GLB1).
- 2 H2O + Keratan sulfate I, degradation product 33 → N-Acetyl-D-glucosamine + H+ + Keratan sulfate I, degradation product 35 + Sulfate in the lysosome. Beta-N-acetylhexosaminidase A, lysosomal, encoded by (HEXB and HEXA) or HEXA.
- H2O + Keratan sulfate I, degradation product 35 → D-Galactose + Keratan sulfate I, degradation product 36 in the lysosome. Beta-galactosidase, lysosomal, encoded by (GALNS and NEU1 and GLB1 and CTSA) or (CTSA and GLB1).
- 2 H2O + Keratan sulfate I, degradation product 36 → N-Acetyl-D-glucosamine + H+ + Keratan sulfate I, degradation product 38 + Sulfate in the lysosome. Beta-N-acetylhexosaminidase A, lysosomal, encoded by HEXA or (HEXA and HEXB).
- H2O + Keratan sulfate I, degradation product 38 → D-Galactose + Keratan sulfate I, degradation product 39 in the lysosome. Beta-galactosidase, lysosomal, encoded by (GLB1 and CTSA) or (GALNS and NEU1 and GLB1 and CTSA).
- H2O + Keratan sulfate I, degradation product 39 → N-Acetyl-D-glucosamine + Keratan sulfate I, degradation product 40 in the lysosome. Beta-N-acetylhexosaminidase, lysosomal, encoded by (HEXA and HEXB) or HEXB or HEXA.
- H2O + Keratan sulfate I, degradation product 40 → D-Galactose + Keratan sulfate I, degradation product 41 in the lysosome. Beta-galactosidase, lysosomal, encoded by (GLB1 and CTSA) or (NEU1 and GLB1 and CTSA and GALNS).
- H2O + Keratan sulfate I, degradation product 41 → N-Acetyl-D-glucosamine + (alpha-D-mannosyl)2-beta-D-mannosyl-N-acetylglucosamine in the lysosome. Beta-N-acetylhexosaminidase, lysosomal, encoded by HEXA or HEXB or (HEXB and HEXA).
- H2O + Keratan sulfate I, degradation product 6 ⇌ H+ + Keratan sulfate I, degradation product 7 + Sulfate in the lysosome. N-acetylglucosamine-6-sulfatase, lysosomal, encoded by GNS.
- 2 H2O + Keratan sulfate I, degradation product 7 → 2 N-Acetyl-D-glucosamine + Keratan sulfate I, degradation product 8 in the lysosome. Beta-N-acetylhexosaminidase, lysosomal, encoded by HEXB or (HEXA and HEXB) or HEXA.
- H2O + Keratan sulfate I, degradation product 9 ⇌ H+ + Keratan sulfate I, degradation product 10 + Sulfate in the lysosome. N-acetylglucosamine-6-sulfatase, lysosomal, encoded by GNS.
- H2O + Keratan sulfate I, degradation product 10 → N-Acetyl-D-glucosamine + Keratan sulfate I, degradation product 11 in the lysosome. Beta-N-acetylhexosaminidase, lysosomal, encoded by HEXA or HEXB or (HEXA and HEXB).
- H2O + Keratan sulfate I, degradation product 12 ⇌ H+ + Keratan sulfate I, degradation product 13 + Sulfate in the lysosome. N-acetylglucosamine-6-sulfatase, lysosomal, encoded by GNS.
- H2O + Keratan sulfate I, degradation product 13 → N-Acetyl-D-glucosamine + Keratan sulfate I, degradation product 14 in the lysosome. Beta-N-acetylhexosaminidase, lysosomal, encoded by (HEXA and HEXB) or HEXB or HEXA.
- H2O + Keratan sulfate I, degradation product 15 ⇌ H+ + Keratan sulfate I, degradation product 16 + Sulfate in the lysosome. N-acetylglucosamine-6-sulfatase, lysosomal, encoded by GNS.
- H2O + Keratan sulfate I, degradation product 16 → N-Acetyl-D-glucosamine + Keratan sulfate I, degradation product 17 in the lysosome. Beta-N-acetylhexosaminidase, lysosomal, encoded by HEXA or (HEXA and HEXB) or HEXB.
- H2O + Keratan sulfate I, degradation product 18 ⇌ H+ + Keratan sulfate I, degradation product 19 + Sulfate in the lysosome. N-acetylglucosamine-6-sulfatase, lysosomal, encoded by GNS.
- H2O + Keratan sulfate I, degradation product 19 → N-Acetyl-D-glucosamine + Keratan sulfate I, degradation product 20 in the lysosome. Beta-N-acetylhexosaminidase, lysosomal, encoded by HEXB or (HEXB and HEXA) or HEXA.
- H2O + Keratan sulfate I, degradation product 21 ⇌ H+ + Keratan sulfate I, degradation product 22 + Sulfate in the lysosome. N-acetylglucosamine-6-sulfatase, lysosomal, encoded by GNS.
- H2O + Keratan sulfate I, degradation product 22 → N-Acetyl-D-glucosamine + Keratan sulfate I, degradation product 23 in the lysosome. Beta-N-acetylhexosaminidase, lysosomal, encoded by HEXA or (HEXA and HEXB) or HEXB.
- H2O + Keratan sulfate I, degradation product 24 ⇌ H+ + Keratan sulfate I, degradation product 25 + Sulfate in the lysosome. N-acetylglucosamine-6-sulfatase, lysosomal, encoded by GNS.
- H2O + Keratan sulfate I, degradation product 25 → N-Acetyl-D-glucosamine + Keratan sulfate I, degradation product 26 in the lysosome. Beta-N-acetylhexosaminidase, lysosomal, encoded by HEXA or (HEXB and HEXA) or HEXB.
- H2O + Keratan sulfate I, degradation product 27 ⇌ H+ + Keratan sulfate I, degradation product 28 + Sulfate in the lysosome. N-acetylglucosamine-6-sulfatase, lysosomal, encoded by GNS.
- H2O + Keratan sulfate I, degradation product 28 → N-Acetyl-D-glucosamine + Keratan sulfate I, degradation product 29 in the lysosome. Beta-N-acetylhexosaminidase, lysosomal, encoded by HEXA or (HEXA and HEXB) or HEXB.
- H2O + Keratan sulfate I, degradation product 30 ⇌ H+ + Keratan sulfate I, degradation product 31 + Sulfate in the lysosome. N-acetylglucosamine-6-sulfatase, lysosomal, encoded by GNS.
- H2O + Keratan sulfate I, degradation product 31 → N-Acetyl-D-glucosamine + Keratan sulfate I, degradation product 32 in the lysosome. Beta-N-acetylhexosaminidase, lysosomal, encoded by HEXA or HEXB or (HEXB and HEXA).
- H2O + Keratan sulfate I, degradation product 33 ⇌ H+ + Keratan sulfate I, degradation product 34 + Sulfate in the lysosome. N-acetylglucosamine-6-sulfatase, lysosomal, encoded by GNS.
- H2O + Keratan sulfate I, degradation product 34 → N-Acetyl-D-glucosamine + Keratan sulfate I, degradation product 35 in the lysosome. Beta-N-acetylhexosaminidase, lysosomal, encoded by (HEXB and HEXA) or HEXB or HEXA.
- H2O + Keratan sulfate I, degradation product 36 ⇌ H+ + Keratan sulfate I, degradation product 37 + Sulfate in the lysosome. N-acetylglucosamine-6-sulfatase, lysosomal, encoded by GNS.
- H2O + Keratan sulfate I, degradation product 37 → N-Acetyl-D-glucosamine + Keratan sulfate I, degradation product 38 in the lysosome. Beta-N-acetylhexosaminidase, lysosomal, encoded by HEXB or HEXA or (HEXB and HEXA).
- H2O + Keratan sulfate II (core 2-linked), degradation product 1 ⇌ H+ + Keratan sulfate II (core 2-linked), degradation product 2 + Sulfate in the lysosome. Galactose-6-sulfate sulfatase, lysosomal, encoded by NEU1 and GLB1 and CTSA and GALNS.
- 2 H2O + Keratan sulfate II (core 2-linked), degradation product 2 → 2 D-Galactose + Keratan sulfate II (core 2-linked), degradation product 3 in the lysosome. Beta-galactosidase, lysosomal, encoded by (CTSA and GLB1) or (GALNS and NEU1 and GLB1 and CTSA).
- 2 H2O + Keratan sulfate II (core 2-linked), degradation product 3 → N-Acetyl-D-glucosamine + H+ + Keratan sulfate II (core 2-linked), degradation product 5 + Sulfate in the lysosome. Beta-N-acetylhexosaminidase A, lysosomal, encoded by (HEXA and HEXB) or HEXA.
- H2O + Keratan sulfate II (core 2-linked), degradation product 5 → D-Galactose + Keratan sulfate II (core 2-linked), degradation product 6 in the lysosome. Beta-galactosidase, lysosomal, encoded by (GLB1 and CTSA and NEU1 and GALNS) or (CTSA and GLB1).
- 2 H2O + Keratan sulfate II (core 2-linked), degradation product 6 → N-Acetyl-D-glucosamine + H+ + Keratan sulfate II (core 2-linked), degradation product 8 + Sulfate in the lysosome. Beta-N-acetylhexosaminidase A, lysosomal, encoded by HEXA or (HEXA and HEXB).
- H2O + Keratan sulfate II (core 2-linked), degradation product 8 → D-Galactose + Keratan sulfate II (core 2-linked), degradation product 9 in the lysosome. Beta-galactosidase, lysosomal, encoded by (CTSA and GLB1) or (NEU1 and CTSA and GLB1 and GALNS).
- H2O + Keratan sulfate II (core 2-linked), degradation product 9 → N-Acetyl-D-glucosamine + F1alpha in the lysosome. Beta-N-acetylhexosaminidase, lysosomal, encoded by HEXA or HEXB or (HEXA and HEXB).
- F1alpha + H2O → Core6 g + D-Galactose in the lysosome. Beta-galactosidase, lysosomal, encoded by (GLB1 and CTSA) or (GLB1 and CTSA and NEU1 and GALNS).
- Core6 g + H2O → Tn antigen g + N-Acetyl-D-glucosamine in the lysosome. N-acetylglucosaminidase, lysosomal, no gene assigned.
- Tn antigen g + H+ + UDP → Ser FSLASH Thr g + UDP-N-acetyl-D-galactosamine in the lysosome. N-acetylgalactosaminidase, alpha-, encoded by NAGA.
- H2O + Keratan sulfate II (core 2-linked), degradation product 3 ⇌ H+ + Keratan sulfate II (core 2-linked), degradation product 4 + Sulfate in the lysosome. N-acetylglucosamine-6-sulfatase, lysosomal, encoded by GNS.
- H2O + Keratan sulfate II (core 2-linked), degradation product 4 → N-Acetyl-D-glucosamine + Keratan sulfate II (core 2-linked), degradation product 5 in the lysosome. Beta-N-acetylhexosaminidase, lysosomal, encoded by HEXA or HEXB or (HEXB and HEXA).
- H2O + Keratan sulfate II (core 2-linked), degradation product 6 ⇌ H+ + Keratan sulfate II (core 2-linked), degradation product 7 + Sulfate in the lysosome. N-acetylglucosamine-6-sulfatase, lysosomal, encoded by GNS.
- H2O + Keratan sulfate II (core 2-linked), degradation product 7 → N-Acetyl-D-glucosamine + Keratan sulfate II (core 2-linked), degradation product 8 in the lysosome. Beta-N-acetylhexosaminidase, lysosomal, encoded by HEXB or (HEXB and HEXA) or HEXA.
- H2O + Keratan sulfate II (core 4-linked), degradation product 1 ⇌ H+ + Keratan sulfate II (core 4-linked), degradation product 2 + Sulfate in the lysosome. Galactose-6-sulfate sulfatase, lysosomal, encoded by CTSA and GLB1 and NEU1 and GALNS.
- 2 H2O + Keratan sulfate II (core 4-linked), degradation product 2 → 2 D-Galactose + Keratan sulfate II (core 4-linked), degradation product 3 in the lysosome. Beta-galactosidase, lysosomal, encoded by (GLB1 and CTSA) or (GALNS and CTSA and GLB1 and NEU1).
- 3 H2O + Keratan sulfate II (core 4-linked), degradation product 3 → 2 N-Acetyl-D-glucosamine + H+ + Keratan sulfate II (core 2-linked), degradation product 5 + Sulfate in the lysosome. Beta-N-acetylhexosaminidase A, lysosomal, encoded by HEXA or (HEXA and HEXB).
- H2O + Keratan sulfate II (core 4-linked), degradation product 3 ⇌ H+ + Keratan sulfate II (core 4-linked), degradation product 4 + Sulfate in the lysosome. N-acetylglucosamine-6-sulfatase, lysosomal, encoded by GNS.
- 2 H2O + Keratan sulfate II (core 4-linked), degradation product 4 → 2 N-Acetyl-D-glucosamine + Keratan sulfate II (core 2-linked), degradation product 5 in the lysosome. Beta-N-acetylhexosaminidase, lysosomal, encoded by HEXA or (HEXA and HEXB) or HEXB.
- H2O + Keratan sulfate I → L-Fucose + Keratan sulfate I, degradation product 1 in the extracellular space. Alpha-fucosidase, extracellular, encoded by FUCA2.
- H2O + Keratan sulfate II (core 2-linked) → N-Acetylneuraminate + Keratan sulfate II (core 2-linked), degradation product 1 in the lysosome. Sialidase, lysosomal, encoded by NEU1 and GLB1 and CTSA and GALNS.
- H2O + Keratan sulfate II (core 4-linked) → N-Acetylneuraminate + Keratan sulfate II (core 4-linked), degradation product 1 in the lysosome. Sialidase, lysosomal, encoded by GALNS and GLB1 and CTSA and NEU1.

Genes: FUCA1, GLB1, CTSA, NEU1, GALNS, FUCA2, AGA, HEXA, HEXB, NAGA, GNS